Organism: Staphylococcus aureus subsp. aureus USA300_TCH1516
Source: Abasy Atlas

Targets (1):
- USA300HOU_0622, staphylococcal accessory regulator A

Regulon: Sauraur_010100009726 regulon
